NEUROD2
Organism: Homo sapiens
Identifier: Q15784
Protein name: Neurogenic differentiation factor 2

Regulation collected from pathway and interaction resources:
- PKN1 (Serine/threonine-protein kinase N1) acts on NEUROD2 [HPRD, Lit-BM-17, PhosphoPoint; PMID 10640683]
- NEUROG1 (Neurogenin-1) induces transcription of NEUROD2 [GEREDB, SIGNOR; PMID 10814830, 14697366]

Intercellular roles and location: intracellular